Relations of Homo sapiens SLC12A2-DT in Comparative Toxicogenomics Database, through Pathway Commons
Pathway Commons computed the links between genes from records about chemicals. Many just mean that two genes share a chemical or a treatment in the cited papers.

SLC12A2-DT has its expression controlled by NOG [PMID 27188386].
SLC12A2-DT is affected by dorsomorphin [PMID 27188386]; doxorubicin [PMID 29803840]; mercury dichloride [PMID 24036268]; p-chloromercuribenzoic acid [PMID 27188386]; valproic acid [PMID 24935251, 25979313, 26272509, 27188386, 28001369, 29154799].